Pathway figure: Key pathways of COVID-19 vaccine-induced adverse immune reactions
Paper: The Ambivalence of Post COVID-19 Vaccination Responses in Humans. Radha Gopalaswamy, et al. Biomolecules. 2024 Oct;14(10). PMC11506738, F3
Text mining of the figure suggests these Homo sapiens genes: TH, APC, MRGPRX2

Caption: Key pathways of COVID-19 vaccine-induced adverse immune reactions. The COVID-19 vaccine is comprised of the SARS-CoV-2 S protein (either as mRNA or protein) combined with an adjuvant such as polyethylene glycol (PEG). In the classical pathway, internalization of the viral and adjuvant-derived antigens (Ag) in the vaccine by antigen-presenting cells (APC) results in the presentation of antigenic epitopes to the T helper (Th) cells, which produces cytokines and activates Ag-specific B cells to produce various antibodies, such as IgG, IgE, IgM, etc. The Ag-specific IgE Abs binds to the FcεR1 and activates basophils and mast cells to produce histamine, which leads to allergy and/or anaphylaxis reactions. In the non-classical pathway, the antigens were taken up directly by the MRGPRX2 receptor on mast cells, which results in the induction of histamine and allergic responses. In addition, the immune complex formation by the Ag-specific and/or anti-idiotypic IgG, IgE, IgM Abs activates the C3a and C5a complement components, which ultimately results in complement activation-related pseudo-allergic reaction (CARPA). Finally, in the alternative/additional pathway, the antigen–IgG complex is taken up by neutrophils through FcγRs, which activates these polymorphonuclear cells to produce reactive oxygen species (ROS), proteases such as neutrophil-elastases (NE), Protease-3 (PR3), cathepsin G (CatG), and the formation of neutrophil extracellular traps (NETosis). The combined action of these pathways may contribute to the overall allergy and anaphylactic response due to COVID-19 vaccination. Image created in Biorender
